HLA-J (Homo sapiens): relations recorded in Comparative Toxicogenomics Database

HLA-J is affected by 17beta-estradiol [PMID 21185374]; N,N-diethyl-m-toluamide [PMID 28991164]; S-(1,2-dichlorovinyl)-L-cysteine [PMID 35811015]; all-trans-retinoic acid [PMID 15498508, 16054129]; butanal [PMID 26079696]; cyclosporin A [PMID 22147139]; fipronil [PMID 28991164]; lipopolysaccharide [PMID 35811015]; sodium arsenite [PMID 25879800]; tamibarotene [PMID 15498508]; valproic acid [PMID 25979313].